MNXR181877: aldehyde dehydrogenase [NAD(P)+]

Reaction: (8Z,11Z,14Z)-eicosatrienoate + NADPH = NADP(+) + levopimaradienal + H2O
Not balanced or not checked.
EC numbers: 1.2.1.5 (aldehyde dehydrogenase [NAD(P)(+)])

The same reaction in each source database:
- ModelSEED rxn36566 (aldehyde dehydrogenase [NAD(P)+]; ALDEHYDE-DEHYDROGENASE-NADORNOP+-RXN.c.metaexp.CPD-8120_CPD-8707_NADP_NADPH; ALDH; aldehyde:NAD(P)+ oxidoreductase): H2O + NADP + 2 H+ + levopimaradienal = NADPH + 8,11,14-Icosatrienoate
